Regulon: RhaS regulon
Species: Klebsiella pneumoniae subsp. pneumoniae MGH 78578
Database: RegPrecise 3
Biological process: Rhamnose utilization
Effector: Rhamnose
Regulator family: AraC
Regulator locus tag: KPN_04214
Regulog: RhaS - Enterobacteriales
Regulator type: Transcription factor
Regulation mode: activator
Size: 14 genes in 4 operons
Method: comparative genomics reconstruction; positions are relative to the first gene's start codon

Regulated operons:
- rhaT. Site: TTAAGCCCATGGTTGCCA-(15)-TGGCAACGTCCTGAAGGC at -127 (score 8.6). Genes: rhaT (KPN_04216): L-rhamnose:proton symporter.
- rhaS-rhaR. Site: ACCTTCTCGTTACGGACA-(15)-TGGCAAGAAAGCAAAGGT at -255 (score 10.1). Genes: rhaS (KPN_04214): L-rhamnose operon transcriptional activator RhaS, AraC family; rhaR (KPN_04215): L-rhamnose operon transcriptional activator RhaR, AraC family.
- rhiT-rhiN. Site: CTCTTTGTCATTTTGCCA-(15)-TGGCAAAAGTACAAAGGT at -157 (score 10.3). Genes: rhiT (KPN_02390): Rhamnogalacturonide transporter; rhiN (KPN_02389): Rhamnogalacturonyl hydrolase (EC 3.2.1.172).
- rhaB-rhaA-rhaD-rhaF-rhaG-rhaH-rhaJ-rhaZ-rhaM. Site: ACCTTTGCTTTCTTGCCA-(15)-TGTCCGTAACGAGAAGGT at -106 (score 10.5). Genes: rhaB (KPN_04213): Rhamnulokinase (EC 2.7.1.5); rhaA (KPN_04212): L-rhamnose isomerase (EC 5.3.1.14); rhaD (KPN_04211): Rhamnulose-1-phosphate aldolase (EC 4.1.2.19); rhaF (KPN_04210): L-rhamnose ABC transporter, periplasmic rhamnose-binding protein; rhaG (KPN_04209): L-rhamnose ABC transporter, duplicated ATP-binding component; rhaH (KPN_04208): L-rhamnose ABC transporter, permease component 1; rhaJ (KPN_04207): L-rhamnose ABC transporter, permease component 2; rhaZ (KPN_04206): L-lactaldehyde reductase; rhaM (KPN_04205): L-rhamnose mutarotase.
